MNXR163994: cis-3-alkyl-4-alkyloxetan-2-one decarboxylase

Reaction: CO2 + a cis-alkene = a cis-3-alkyl-4-alkyloxetan-2-one
Mass and charge balanced.
Compounds:
- CO2 (MNXM13; chebi:16526), CO2, charge 0, SMILES O=C=O
- a cis-alkene (MNXM743961; metacycM:Non-branched-alkenes), C2H2*2, charge 0, SMILES [*]/C=C\[*]
- a cis-3-alkyl-4-alkyloxetan-2-one (MNXM743806; metacycM:CPD-19854), C3H2O2*2, charge 0, SMILES [*][C@@H]1OC(=O)[C@@H]1[*]
EC numbers: 4.1.1.114 (cis-3-alkyl-4-alkyloxetan-2-one decarboxylase)

The same reaction in each source database:
- MetaCyc RXN-18558: a cis-3-alkyl-4-alkyloxetan-2-one => a cis-alkene + CO2
